Otud6a, Stat3, mouse PMID:38105755
Organism: Mus musculus
Type: Gene Ontology causal activity model
Gene products: Otud6a, Stat3

Activities in causal order:
1. activity of Otud6a [PMID 38105755]
   is causally upstream of or within positive regulation of tyrosine phosphorylation of STAT protein [PMID 38105755]

2. activity of Otud6a [PMID 38105755]
   is causally upstream of or within step 3 (response to angiotensin) [PMID 38105755]

3. response to angiotensin
   occurs in: kidney cell [PMID 38105755]

4. activity of Otud6a [PMID 38105755]
   is causally upstream of or within step 5 (response to wounding) [PMID 38105755]

5. response to wounding
   occurs in: kidney cell [PMID 38105755]

6. activity of Otud6a [PMID 38105755]
   is causally upstream of or within step 7 (connective tissue replacement involved in inflammatory response wound healing) [PMID 38105755]

7. connective tissue replacement involved in inflammatory response wound healing
   occurs in: epithelial cell [PMID 38105755]

8. deubiquitinase activity, enabled by Otud6a [PMID 38105755]
   input: Stat3 [PMID 38105755]

9. activity of Otud6a [PMID 38105755]
   is causally upstream of or within regulation of receptor signaling pathway via JAK-STAT [PMID 38105755]

10. protein binding, enabled by Stat3 [PMID 38105755]

11. protein binding, enabled by Otud6a [PMID 38105755]